# hsa-miR-1-5p
Organism: Homo sapiens
Identifier: MIMAT0031892

Regulation collected from pathway and interaction resources:
MYOD1 (Myoblast determination protein 1) induces transcription of hsa-miR-1-5p [TransmiR; PMID 15951802, 20956382]
EGFR (Epidermal growth factor receptor) represses transcription of hsa-miR-1-5p [TransmiR; PMID 26071255]
MEF2A (Myocyte-specific enhancer factor 2A) induces transcription of hsa-miR-1-5p [TransmiR; PMID 15951802]
MYOCD (Myocardin) induces transcription of hsa-miR-1-5p [TransmiR; PMID 15951802]
SRF (Serum response factor) induces transcription of hsa-miR-1-5p [TransmiR; PMID 15951802]
TNFSF12 (Tumor necrosis factor ligand superfamily member 12) represses transcription of hsa-miR-1-5p [TransmiR; PMID 20098732]